Pathway figure: TREM2-mediated signaling pathways in microglia modulate AD-related inflammation
Paper: Roles of TREM2 in Alzheimer’s disease. Xiaoshan Qi, et al. Transl Neurodegener. 2025;14(NA). PMC12577446, F3
Automatic matches of the figure's words to Homo sapiens gene names (unchecked): TREM2, SYK, TLR4, APOE
Automatic matches of the figure's words to Mus musculus gene names (unchecked): Trem2, Syk, Tlr4, Apoe

Caption: The TREM2-mediated signaling pathways in microglia modulate AD-related inflammation. At the onset of inflammation, TREM2 on microglia senses pathological proteins in AD, such as Aβ monomer, Aβ oligomers, phosphorylated tau protein, ApoE, and lipidated ApoE. This triggers their transition from a homeostatic state to an activated state, exerting neuroprotective effects. a Specifically, inflammatory stimuli engage corresponding receptors on microglial cells, triggering the activation of the JAK/STAT signaling pathway. TREM2 promotes the phosphorylation of SOCS, which in turn inhibits STAT phosphorylation, thereby alleviating inflammation. b TREM2 activates the PI3K/AKT signaling pathway, leading to AKT-mediated phosphorylation of FoxO3a. This phosphorylation event induces FoxO3a translocation from the nucleus to the cytoplasm, reducing its nuclear levels and suppressing the expression of pro-inflammatory genes. c Inflammatory stimuli trigger TLR4 receptors, subsequently driving the inflammatory process via the JNK signaling pathway. Conversely, TREM2 exerts an inhibitory effect on JNK phosphorylation, thereby curbing the inflammatory response. d The TLR4 receptor inhibits TREM2 expression by promoting NF-κB phosphorylation, whereas TREM2 reciprocally suppresses NF-κB phosphorylation through PI3K/AKT signaling. TREM2, triggering receptor expressed on myeloid cells 2; AD, Alzheimer’s disease; Aβ, amyloid-β; ApoE, apolipoprotein E; JAK, Janus kinase; STAT, signal transducer and activator of transcription; SOCS, suppressor of cytokine signaling; PI3K, phosphoinositide 3-kinase; AKT, Protein Kinase B; FoxO3a, Forkhead box O3a; TLR4, Toll-like receptor 4; JNK, c-Jun N-terminal kinase; NF-κB, nuclear factor kappa-B
